# PTC5, type 2C protein phosphatase PTC5 (Saccharomyces cerevisiae S288c)

Lipid-related gene in the LIPID MAPS Proteome Database (LMP006987). Gene ID 854257. UniProt Q12511.

Synonyms: PPP1
EC Number: 3.1.3.43
Catalytic Activity: [Pyruvate dehydrogenase (acetyl-transferring)] phosphate + H(2)O = [pyruvate dehydrogenase (acetyl-transferring)] + phosphate.
Cofactor: Name=Mg(2+); Xref=ChEBI:CHEBI:18420; Evidence={ECO:0000250}; Name=Mn(2+); Xref=ChEBI:CHEBI:29035; Evidence={ECO:0000250}; Note=Binds 2 magnesium or manganese ions per subunit. {ECO:0000250};
Cofactor: Name=Mg(2+); Xref=ChEBI:CHEBI:18420; Evidence= ; Name=Mn(2+); Xref=ChEBI:CHEBI:29035; Evidence= ; Note=Binds 2 magnesium or manganese ions per subunit. ;
Function: Catalyzes the dephosphorylation and concomitant reactivation of the E1 alpha subunit (PDA1) of the pyruvate dehydrogenase complex. {ECO:0000269 PubMed:16643908, ECO:0000269 PubMed:18180296}.
Ptm: Processed by mitochondrial inner membrane protease (IMP) complex and released to the intermembrane space.
Similarity: Belongs to the PP2C family
Similarity: Belongs to the PP2C family. {ECO:0000305}.
Similarity: Contains 1 PP2C-like domain
Similarity: Contains 1 PP2C-like domain. {ECO:0000305}.
Subcellular Location: Mitochondrion intermembrane space {ECO:0000269 PubMed:14576278, ECO:0000269 PubMed:16643908, ECO:0000269 PubMed:22984289}.
GO function: metal ion binding (IEA); protein serine/threonine phosphatase activity (IDA); [pyruvate dehydrogenase (lipoamide)] phosphatase activity (ISS)
GO process: positive regulation of catalytic activity (IMP); protein dephosphorylation (IDA); regulation of catalytic activity (IMP)
GO component: mitochondrial intermembrane space (IDA); mitochondrion (IDA)
Domains: Protein phosphatase 2C; Protein phosphatase 2C (PP2C)-like domain; Protein phosphatase 2C, manganese/magnesium aspartate binding site